# ModE regulon

Organism: Mannheimia succiniciproducens MBEL55E
Source: RegPrecise 3
Regulator type: Transcription factor
Regulation mode: repressor (activator)
Size: 6 genes in 3 operons
Method: comparative genomics reconstruction; positions are relative to the first gene's start codon

Regulated operons:
- moaA-moaC-moaD-moaE. Site: TCTGTTATATACATTTATATATAACTGA at -254 (score 6.2). Genes: moaA (MS1021): Molybdenum cofactor biosynthesis protein A; moaC (MS1022): Molybdenum cofactor biosynthesis protein C; moaD (MS1023): Molybdopterin synthase sulfur carrier subunit; moaE (MS1024): Molybdopterin synthase catalytic subunit.
- modE. Site: TTCGCTATTTATCCAATTATATAATGAA at -107 (score 5.5). Genes: modE (MS1344): Molybdate-responsive transcriptional regulator ModE.
- modA. Site: TTCATTATATAATTGGATAAATAGCGAA at -46 (score 6.4). Genes: modA (MS1342): Molybdate ABC transporter, substrate-binding protein.

Biological process: Molybdenum homeostasis
Effector: Molybdate
Regulator family: ModE
Regulator locus tag: MS1344
Regulog: ModE - Pasteurellales
